CTNNB1-CDH1 (Catenin beta - E-cadherin)
Signalling relations curated in SPIKE. Organism: Homo sapiens.

Complex with members: CTNNB1, CDH1